# 3-Carboxy-1-hydroxypropyl-ThPP + Enzyme N6-(lipoyl)lysine <=> [Dihydrolipoyllysine-residue succinyltransferase] S-succinyldihydrolipoyllysine + Thiamin diphosphate
KEGG reaction R03316

Equation
3-Carboxy-1-hydroxypropyl-ThPP + Enzyme N6-(lipoyl)lysine <=> [Dihydrolipoyllysine-residue succinyltransferase] S-succinyldihydrolipoyllysine + Thiamin diphosphate

Compounds
  Thiamin diphosphate (C00068, C12H19N4O7P2S)
  3-Carboxy-1-hydroxypropyl-ThPP (C05381, C16H25N4O10P2S)
  Enzyme N6-(lipoyl)lysine (C15972, C8H14NOS2R)
  [Dihydrolipoyllysine-residue succinyltransferase] S-succinyldihydrolipoyllysine (C16254, C12H20NO4S2R)

Substrate-product pairs
  Thiamin diphosphate / 3-Carboxy-1-hydroxypropyl-ThPP (RC00027)
  Enzyme N6-(lipoyl)lysine / [Dihydrolipoyllysine-residue succinyltransferase] S-succinyldihydrolipoyllysine (RC00627)
  3-Carboxy-1-hydroxypropyl-ThPP / [Dihydrolipoyllysine-residue succinyltransferase] S-succinyldihydrolipoyllysine (RC02883)

Pathways
  Citrate cycle (TCA cycle) (map00020)
  Lipoic acid metabolism (map00785)

Modules
  Citrate cycle (TCA cycle, Krebs cycle) (M00009)
  Citrate cycle, second carbon oxidation, 2-oxoglutarate => oxaloacetate (M00011)

Enzymes
  oxoglutarate dehydrogenase (succinyl-transferring) (EC 1.2.4.2)

Orthologs
  2-oxoglutarate dehydrogenase E1 component (OGDH, sucA, K00164): human OGDH, OGDHL; budding yeast KGD1; Arabidopsis AT3G55410, AT5G65750; E. coli sucA
  multifunctional 2-oxoglutarate metabolism enzyme (kgd, K01616)

Comment
  2-oxoglutarate dehydrogenase complex: 2-oxoglutarate dehydrogenase (see R01700)
  TPP-dependent enzymatic reaction (see R00621+R03316)
  following after R00621
